# HrcA regulon

Organism: Streptococcus pneumoniae TIGR4
Source: RegPrecise 3
Regulator type: Transcription factor
Regulation mode: repressor
Size: 4 genes in 2 operons
Method: comparative genomics reconstruction; positions are relative to the first gene's start codon

Regulated operons:
- hrcA-grpE. Sites: TTAGCACTCTTGATAAAAGAGTGCTAA at -136 (score 7.8); TTAGCACTTGGATGCATTGAGTGCTAA at -53 (score 6.5). Genes: hrcA (SP_0515): Heat shock response transcriptional regulator HrcA, HrcA family; grpE (SP_0516): Heat shock protein GrpE.
- groS-groL. Site: TTAGCACTCAAGTTCAAAGAGTGCTAA at -57 (score 7.6). Genes: groS (SP_1907): Heat shock protein 60 family co-chaperone GroES; groL (SP_1906): Heat shock protein 60 family chaperone GroEL.

Biological process: Heat shock response
Effector: Heat shock
Regulator family: HrcA
Regulator locus tag: SP_0515
Regulog: HrcA - Streptococcaceae
